PARP4
Organism: Homo sapiens
Identifier: Q9UKK3
Protein name: Protein mono-ADP-ribosyltransferase PARP4

Regulation collected from pathway and interaction resources:
AR (Androgen receptor) regulates transcription of PARP4 [HTRIdb; PMID 20610535]
FOXP3 (Forkhead box protein P3) regulates transcription of PARP4 [HTRIdb; PMID 20554955]
hsa-miR-125a targets the mRNA of PARP4 [miRTarBase; PMID 33520365]
Binding partners, no direction known: MVP [BioGRID, HINT, HPRD, Lit-BM-17; PMID 11855821, 10477748, 33961781]

Intercellular roles and location: intracellular